A KEGG ortholog group

[Functional classification]
- KEGG Orthology (KO) > Brite Hierarchies > Protein families: signaling and cellular processes > Transporters
- Transporters > Other transporters > Electrochemical potential-driven transporters

Name of this ortholog: trigonelline permease
KEGG ortholog K23467
Symbol: tgnP

[Cross-references]
- TC: 2.A.39

[References]
- Perchat N et al. Elucidation of the trigonelline degradation pathway reveals previously undescribed enzymes and metabolites. Proc Natl Acad Sci U S A 115:E4358-E4367 (2018) PMID:29686076
